Estradiol
Mustela putorius furo, Comparative Toxicogenomics Database, MeSH D004958

Interactions in context:
- Estradiol affects the reaction [Acetylcholine results in increased activity of [CHRNA4 protein binds to CHRNB2 protein]] (PMID 16569710)
- Estradiol promotes the reaction [Acetylcholine results in increased activity of [CHRNA4 protein alternative form binds to CHRNB2 protein alternative form]] (PMID 16569710)
